Type: protein
Organism: Homo sapiens

Targets:
1. [this protein] stabilizes Collagen (protein family) by binding. PMID 9545296
2. [this protein] down-regulates the activity of ERN1 by binding. PMID 32149426

Regulator: P4HB
Identifier: P07237
Protein name: Protein disulfide-isomerase